iEC1368_DH5a: Transport, Outer Membrane
Organism: Escherichia coli DH5[alpha]
46 reactions and 24 genes.
The model file names no subsystems; reactions are grouped by the subsystem or pathway that their identifiers have in BiGG, VMH, KEGG or MetaCyc, so a group may be only a fragment of its pathway.

1. 1,4-alpha-D-glucan transport via diffusion (extracellular to periplasm) irreversible, EC 2.4.1.161
   1,4-alpha-D-glucan [extracellular space] → 1,4-alpha-D-glucan [periplasm]
   Genes: LamB

2. N-acetylneuraminate transport via diffusion (extracellular to periplasm)
   N-Acetylneuraminate [extracellular space] ⇌ N-Acetylneuraminate [periplasm]
   Genes: NanC or OmpF or OmpC

3. Adenosine transport via diffusion (extracellular to periplasm)
   Adenosine [extracellular space] ⇌ Adenosine [periplasm]
   Genes: Tsx

4. Adenosylcobalimin transport via ton system (extermal)
   Adenosylcobalamin [extracellular space] + H+ [periplasm] → Adenosylcobalamin [periplasm] + H+ [cytosol]
   Genes: BtuB and (TonB and ExbD and ExbB)

5. Aerobactin secretion (to extracellular)
   Aerobactin minus Fe3 [periplasm] + H+ [periplasm] → Aerobactin minus Fe3 [extracellular space] + H+ [cytosol]

6. Aerobactin transport via ton system (extracellular)
   Aerobactin [extracellular space] + H+ [periplasm] → Aerobactin [periplasm] + H+ [cytosol]

7. Cobinamide transport via ton system (extermal)
   Cobinamide [extracellular space] + H+ [periplasm] → Cobinamide [periplasm] + H+ [cytosol]
   Genes: BtuB and (TonB and ExbD and ExbB)

8. Cob(1)alamin transport via ton system (extermal)
   Cob(I)alamin [extracellular space] + H+ [periplasm] → Cob(I)alamin [periplasm] + H+ [cytosol]
   Genes: BtuB and (TonB and ExbD and ExbB)

9. Copper transport out via proton antiport
   Cu+ [cytosol] + H+ [extracellular space] → Cu+ [extracellular space] + H+ [cytosol]
   Genes: CusC and CusF and CusB and CusA

10. Deoxycytidine transport via diffusion (extracellular to periplasm)
   Deoxycytidine [extracellular space] ⇌ Deoxycytidine [periplasm]
   Genes: Tsx

11. Fatty acid (dodecanoate) transport via facilitated irreversible diffusion (extracellular to periplasm)
   Dodecanoate (n-C12:0) [extracellular space] → Dodecanoate (n-C12:0) [periplasm]
   Genes: FadL

12. Deoxyadenosine transport via diffusion (extracellular to periplasm)
   Deoxyadenosine [extracellular space] ⇌ Deoxyadenosine [periplasm]
   Genes: Tsx

13. Chloramphenicol transport via TolC system
   Chloramphenicol [periplasm] + H+ [periplasm] → Chloramphenicol [extracellular space] + H+ [cytosol]
   Genes: (AcrA and AcrB and TolC) or (AcrA and AcrD and TolC)

14. Doxorubicin transport via TolC system
   Doxorubicin [periplasm] + H+ [periplasm] → Doxorubicin [extracellular space] + H+ [cytosol]
   Genes: (AcrA and AcrB and TolC) or (AcrA and AcrD and TolC)

15. Deoxyuridine transport via diffusion (extracellular to periplasm)
   Deoxyuridine [extracellular space] ⇌ Deoxyuridine [periplasm]
   Genes: Tsx

16. Coprogen transport via ton system (extracellular)
   Coprogen [extracellular space] + H+ [periplasm] → Coprogen [periplasm] + H+ [cytosol]
   Genes: FhuE and (TonB and ExbD and ExbB)

17. Ferric-dicitrate transport via ton system (extracellular)
   Fe(III)dicitrate [extracellular space] + H+ [periplasm] → Fe(III)dicitrate [periplasm] + H+ [cytosol]
   Genes: FecA and (TonB and ExbD and ExbB)

18. Ferric 2,3-dihydroxybenzoylserine transport via ton system (extracellular)
   Ferric 2,3-dihydroxybenzoylserine [extracellular space] + H+ [periplasm] → Ferric 2,3-dihydroxybenzoylserine [periplasm] + H+ [cytosol]
   Genes: (Fiu and (TonB and ExbD and ExbB)) or (CirA and (TonB and ExbD and ExbB))

19. Fe(III)hydroxamine transport via ton system (extracellular)
   Fe(III)hydroxamate [extracellular space] + H+ [periplasm] → Fe(III)hydroxamate [periplasm] + H+ [cytosol]
   Genes: FhuA and (TonB and ExbD and ExbB)

20. Ferrichrome transport via ton system (extracellular)
   Ferrichrome [extracellular space] + H+ [periplasm] → Ferrichrome [periplasm] + H+ [cytosol]
   Genes: FhuA and (TonB and ExbD and ExbB)

21. Fe-enterobactin transport via ton system (extracellular)
   Fe-enterobactin [extracellular space] + H+ [periplasm] → Fe-enterobactin [periplasm] + H+ [cytosol]
   Genes: FepA and (TonB and ExbD and ExbB)

22. Fusidic acid transport via TolC system
   Fusidic acid [periplasm] + H+ [periplasm] → Fusidic acid [extracellular space] + H+ [cytosol]
   Genes: (AcrA and AcrB and TolC) or (AcrA and AcrD and TolC)

23. Ferroxamine transport via ton system (extracellular)
   Generic ferrioxamine-Fe-III [extracellular space] + H+ [periplasm] → Generic ferrioxamine-Fe-III [periplasm] + H+ [cytosol]
   Genes: FhuA and (TonB and ExbD and ExbB)

24. Guanine transport via diffusion (extracellular to periplasm)
   Guanine [extracellular space] ⇌ Guanine [periplasm]
   Genes: Tsx

25. Hexadecanoate transport via facilitated irreversible diffusion (extracellular to periplasm)
   Hexadecanoate (n-C16:0) [extracellular space] → Hexadecanoate (n-C16:0) [periplasm]
   Genes: FadL

26. Hexadecenoate transport via facilitated irreversible diffusion (extracellular to periplasm)
   Hexadecenoate (n-C16:1) [extracellular space] → Hexadecenoate (n-C16:1) [periplasm]
   Genes: FadL

27. Glucose transport via diffusion (extracellular to periplasm)
   D-Glucose [extracellular space] → D-Glucose [periplasm]
   Genes: LamB

28. Inosine transport via diffusion (extracellular to periplasm)
   Inosine [extracellular space] ⇌ Inosine [periplasm]
   Genes: Tsx

29. Maltohexaose transport via diffusion (extracellular to periplasm) irreversible
   Maltohexaose [extracellular space] → Maltohexaose [periplasm]
   Genes: LamB

30. MaltopentaoseMaltotriose transport via diffusion (extracellular to periplasm) irreversible
   Maltopentaose [extracellular space] → Maltopentaose [periplasm]
   Genes: LamB

31. Maltotriose transport via diffusion (extracellular to periplasm) irreversible
   Maltotriose [extracellular space] → Maltotriose [periplasm]
   Genes: LamB

32. MaltotetraoseMaltotriose transport via diffusion (extracellular to periplasm) irreversible
   Maltotetraose [extracellular space] → Maltotetraose [periplasm]
   Genes: LamB

33. MaltoseMaltotriose transport via diffusion (extracellular to periplasm) irreversible
   Maltose [extracellular space] → Maltose [periplasm]
   Genes: LamB

34. Minocycline transport via TolC system
   H+ [periplasm] + Minocycline [periplasm] → H+ [cytosol] + Minocycline [extracellular space]
   Genes: (AcrA and AcrB and TolC) or (AcrA and AcrD and TolC)

35. Myo-inositol phosphate transport via diffusion (extracellular to periplasm)
   Myo-Inositol hexakisphosphate [extracellular space] → Myo-Inositol hexakisphosphate [periplasm]

36. Octadecanoate transport via facilitated irreversible diffusion (extracellular to periplasm)
   Octadecanoate (n-C18:0) [extracellular space] → Octadecanoate (n-C18:0) [periplasm]
   Genes: FadL

37. Octadecenoate (n-C18:1) transport via facilitated irreversible diffusion (extracellular to periplasm)
   Octadecenoate (n-C18:1) [extracellular space] → Octadecenoate (n-C18:1) [periplasm]
   Genes: FadL

38. Protoheme transport irreversible out via diffusion (periplasm to extracellular)
   Protoheme [periplasm] → Protoheme [extracellular space]

39. Tetradecanoate transport via facilitated irreversible diffusion (extracellular to periplasm)
   Tetradecanoate (n-C14:0) [extracellular space] → Tetradecanoate (n-C14:0) [periplasm]
   Genes: FadL

40. Tetradecenoate transport via facilitated irreversible diffusion (extracellular to periplasm)
   Tetradecenoate (n-C14:1) [extracellular space] → Tetradecenoate (n-C14:1) [periplasm]
   Genes: FadL

41. Tetracycline transport via TolC system
   H+ [periplasm] + Tetracycline [periplasm] → H+ [cytosol] + Tetracycline [extracellular space]
   Genes: (AcrA and AcrB and TolC) or (AcrA and AcrD and TolC)

42. Uridine transport via diffusion (extracellular to periplasm)
   Uridine [extracellular space] ⇌ Uridine [periplasm]
   Genes: Tsx

43. Novobiocin transport via diffusion (extracellular to periplasm)
   Novobiocin [extracellular space] ⇌ Novobiocin [periplasm]
   Genes: none (spontaneous)

44. Novobiocin transport via TolC system
   H+ [periplasm] + Novobiocin [periplasm] → H+ [cytosol] + Novobiocin [extracellular space]
   Genes: (AcrA and AcrB and TolC) or (AcrA and AcrD and TolC)

45. Rifampin transport via diffusion (extracellular to periplasm)
   Rifampin [extracellular space] ⇌ Rifampin [periplasm]
   Genes: none (spontaneous)

46. Rifampin transport via TolC system
   H+ [periplasm] + Rifampin [periplasm] → H+ [cytosol] + Rifampin [extracellular space]
   Genes: (AcrA and AcrB and TolC) or (AcrA and AcrD and TolC)

Genes: LamB, NanC, OmpF, OmpC, Tsx, BtuB, TonB, ExbD, ExbB, CusC, CusF, CusB, CusA, FadL, AcrA, AcrB, TolC, AcrD, FhuE, FecA, Fiu, CirA, FhuA, FepA